Various transcription factors, extracellular factors, and dietary inputs regulate the differentiation of adipocytes via PGC-1A
PGC-1α: key regulator of mitochondrial biogenesis and cellular differentiation in metabolic and regenerative tissues. Lijuan Cao, et al. Cell Biosci. 2026;16(NA). PMC12853593, F4

Various transcription factors, extracellular factors, and dietary inputs regulate the differentiation of adipocytes via PGC-1α. A combination of transcription factors, extracellular cues, and dietary factors regulate PGC-1α expression, which plays a central role in the differentiation of precursor adipocytes. PGC-1α supports the formation of metabolically active fat cells that help regulate energy balance. This pathway is crucial for maintaining metabolic health and preventing obesity-related complications

Possible Homo sapiens genes, matched automatically to the figure's text: ADD1, EIF4EBP1, LRPPRC, PPARGC1A, TGFB1, TGFB2, TGFB3, CD36, FAT1
